EC 1.3.1.75: 3,8-divinyl protochlorophyllide a 8-vinyl-reductase (NADPH) (BRENDA) (part 1 of 2)
Synonyms: 3,8-divinyl (proto)chlorophyll(ide) a 8-vinyl reductase, 3,8-divinyl chlorophyllide reductase, 4VCR, 8-vinyl reductase, 8V reductase, 8VR, AtDVR, AtN-DVR, BciA, BciA-type 8VR, bciB, C8-vinyl reductase, C8V reductase, COR, CsDVR, CTBciA, ct_1063, divinyl chlorophyll(ide) a reductase, divinyl chlorophyllide a 8-vinyl-reductase, divinyl reductase, divinyl-chlorophyllide a reductase, DVR, N-DVR, NADPH-dependent DVR, NADPH-dependent reductase BciA, nmrA, nucleoside-diphosphate-sugar epimerase, Os03g22780, OsDVR, PCB2, PhaeN-DVR, reductase, 4-vinylchlorophyllide a, RSBciA, RSP_3070, ZmDVR, [3,8-divinyl]-protochlorophyllide a 8-vinyl reductase, [3,8-DV]-Chlide a 8-vinyl reductase, [4-vinyl]chlorophyllide a reductase
BRENDA pathways: chlorophyll metabolism
KEGG pathways: Biosynthesis of secondary metabolites; Porphyrin metabolism
MetaCyc pathways: bacteriochlorophyll a biosynthesis; bacteriochlorophyll c biosynthesis; bacteriochlorophyll d biosynthesis; bacteriochlorophyll e biosynthesis; chlorophyll a biosynthesis I; chlorophyll a biosynthesis II; chlorophyll a biosynthesis III

Protein in Rhodobacter capsulatus: studied in [Yamamoto 2020]; RCAP_rcc03260 (D5ARW2) [Azai 2018]
Natural substrates and products in Rhodobacter capsulatus: 8-vinyl chlorophyllide a + NADPH + H+ -> chlorophyllide a + NADP+ (preferred reaction of BciA) [Yamamoto 2020]; 3,8-divinyl chlorophyllide a + NADPH + H+ -> chlorophyllide a + NADP+ [Azai 2018]; 3,8-divinyl protochlorophyllide a + NADPH + H+ -> protochlorophyllide a + NADP+ [Azai 2018]
Substrates and products in Rhodobacter capsulatus: measurement of the absorbance decrease at around 340 nm attributable to the consumption of NADPH by the enzymatic reaction [Azai 2018]
Cofactors in Rhodobacter capsulatus: NADPH (dependent on) [Azai 2018]
KM in Rhodobacter capsulatus: 0.23 mM for 8-vinyl chlorophyllide a (pH and temperature not specified in the publication) [Yamamoto 2020]; Lineweaver-Burk plots, For the assay using BciA prepared under the high-salt condition (1.0 M NaCl), the assay buffer is supplemented with 1.0 M NaCl [Azai 2018]; 0.023 mM for 3,8-divinyl chlorophyllide a (pH 8.0, 22°C, recombinant Strep II-tagged oligomeric enzyme, low salt condition) [Azai 2018]; 0.023 mM for 3,8-divinyl protochlorophyllide a (oligomeric enzyme (low salt condition, 150 mM NaCl), at pH 8.0 and 25°C) [Azai 2018]; 0.032 mM for 3,8-divinyl chlorophyllide a (pH 8.0, 22°C, recombinant Strep II-tagged dimeric enzyme, low salt condition) [Azai 2018]; 0.032 mM for 3,8-divinyl protochlorophyllide a (dimeric enzyme (low salt condition, 150 mM NaCl), at pH 8.0 and 25°C) [Azai 2018]; 0.035 mM for 3,8-divinyl chlorophyllide a (pH 8.0, 22°C, recombinant Strep II-tagged dimeric enzyme, high salt condition) [Azai 2018]; 0.035 mM for 3,8-divinyl protochlorophyllide a (dimeric enzyme (high salt condition, 1 M NaCl), at pH 8.0 and 25°C) [Azai 2018]
kcat in Rhodobacter capsulatus: 0.66 s-1 for 8-vinyl chlorophyllide a (pH and temperature not specified in the publication) [Yamamoto 2020]; 0.0071 s-1 for 3,8-divinyl chlorophyllide a (pH 8.0, 22°C, recombinant Strep II-tagged dimeric enzyme, low salt condition) [Azai 2018]; 0.0071 s-1 for 3,8-divinyl protochlorophyllide a (dimeric enzyme (low salt condition, 150 mM NaCl), at pH 8.0 and 25°C) [Azai 2018]; 0.0074 s-1 for 3,8-divinyl chlorophyllide a (pH 8.0, 22°C, recombinant Strep II-tagged dimeric enzyme, high salt condition) [Azai 2018]; 0.0074 s-1 for 3,8-divinyl protochlorophyllide a (dimeric enzyme (high salt condition, 1 M NaCl), at pH 8.0 and 25°C) [Azai 2018]; 0.66 s-1 for 3,8-divinyl chlorophyllide a (pH 8.0, 22°C, recombinant Strep II-tagged oligomeric enzyme, low salt condition) [Azai 2018]; 0.66 s-1 for 3,8-divinyl protochlorophyllide a (oligomeric enzyme (low salt condition, 150 mM NaCl), at pH 8.0 and 25°C) [Azai 2018]
kcat/KM in Rhodobacter capsulatus: 0.21 mM-1 s-1 for 3,8-divinyl protochlorophyllide a (dimeric enzyme (high salt condition, 1 M NaCl), at pH 8.0 and 25°C) [Azai 2018]; 0.211 mM-1 s-1 for 3,8-divinyl chlorophyllide a (pH 8.0, 22°C, recombinant Strep II-tagged dimeric enzyme, high salt condition) [Azai 2018]; 0.22 mM-1 s-1 for 3,8-divinyl protochlorophyllide a (dimeric enzyme (low salt condition, 150 mM NaCl), at pH 8.0 and 25°C) [Azai 2018]; 0.222 mM-1 s-1 for 3,8-divinyl chlorophyllide a (pH 8.0, 22°C, recombinant Strep II-tagged dimeric enzyme, low salt condition) [Azai 2018]; 28.7 mM-1 s-1 for 3,8-divinyl chlorophyllide a (pH 8.0, 22°C, recombinant Strep II-tagged oligomeric enzyme, low salt condition) [Azai 2018]; 29 mM-1 s-1 for 3,8-divinyl protochlorophyllide a (oligomeric enzyme (low salt condition, 150 mM NaCl), at pH 8.0 and 25°C) [Azai 2018]
Function in Rhodobacter capsulatus: evolution (BciA (NADPH-dependent C8 divinyl reductase) is a much faster and less energy consuming catalytic enzyme than the chlorophyllide oxidoreductase (COR, EC 1.3.7.15). This finding implies that the bciA gene was acquired in each ancestral lineage by multiple horizontal gene transfer events after the establishment of anoxygenic photosynthesis. The high demand of Chl for large antenna complexes might have a major selective pressure for the evolutionary acquisition of an auxiliary divinyl reductase, BciA. Compared to the enzymatic activity of a-COR from Rhodobacter capsulatus, BciA has a lower affinity for DV-Chlide a but a much higher specific activity) [Azai 2018]; physiological function (BciA is a plant-type NADPH-dependent divinyl reductase, it works for reduction of the C8-vinyl group of divinyl-chlorophyllide a (DV-Chlide a). DV-Chlide a is a universal precursor for chlorophyll or bacteriochlorophyll biosynthesis in all photosynthetic organisms) [Azai 2018]
Subunits in Rhodobacter capsulatus: x * 35000, Strep-tag II-tagged enzyme, SDS-PAGE [Azai 2018]; x * 35900, Strep-tag II-tagged enzyme, calculated from amino acid sequence [Azai 2018]; BciA forms a functional oligomeric complex consisting of at least three rigid dimers. BciA requires NADPH as an electron donor for its C8-vinyl reduction activity. The BciA oligomer shows 90fold higher kcat values compared to the dimer. On the other hand, the dimer shows the similar kcat values both on the high and low NaCl concentrations. These suggests that disassembly of the oligomer to the dimer induces a structural change around the catalytic site of the enzyme, thereby decreasing the enzymatic activity of the dimer. In contrast, the Km value for the oligomer is comparable to that for the dimer, suggesting that the affinity of BciA for the substrate DV-Chlide a is retained following disassembly of the oligomer to the dimer. The oligomerization of BciA does not cause any allosteric effect on binding of DV-Chlide a at the catalytic center [Azai 2018]; oligomer (x * 35900, recombinant N-terminally Strep II-tagged enzyme BciA, SDS-PAGE) [Azai 2018]
Molecular weight in Rhodobacter capsulatus: since the oligomeric BciA eluted from the Sephacryl S-200HR column is estimated to have a mass above 200 kDa, it is a hexamer or larger complex [Azai 2018]; 200000 Da (gel filtration) [Azai 2018]; 200000 Da (above, recombinant N-terminally Strep II-tagged enzyme BciA, gel filtration) [Azai 2018]
pH optimum in Rhodobacter capsulatus: 8 (assay at) [Azai 2018]
Temperature optimum in Rhodobacter capsulatus: 22 °C (assay at room temperature) [Azai 2018]
Cloning in Rhodobacter capsulatus: expressed in Escherichia coli Rosetta2 cells [Azai 2018]; gene bciA or RCAP_rcc03260, DNA and amino acid sequence determination and analysis, recombinant expression of N-terminally Strep II-tagged enzyme in Escherichia coli strain Rosetta 2 [Azai 2018]
Purification in Rhodobacter capsulatus: recombinant N-terminally Strep II-tagged enzyme from Escherichia coli strain Rosetta 2 by affinity chromatography and gel filtration [Azai 2018]; Strep-Tactin Sepharose column chromatography and Sephacryl S-200 gel filtration [Azai 2018]
Names used in Rhodobacter capsulatus: BciA [Yamamoto 2020, Azai 2018]; C8 vinyl reductase [Yamamoto 2020]; NADPH-dependent 8VR [Yamamoto 2020]; C8-vinyl reductase [Azai 2018]; NADPH-dependent divinyl reductase [Azai 2018]

Protein in Cucumis sativus: Beit Alpha MR; a dark divinyl-light divinyl plant species [Tripathy 1988]; light-inducible; Beit Alpha MR [Parham 1992, Parham 1995]; var. Poinsett 76 [Kolossov 2001]; studied in [Kolossov 2006]; DVR (J9RYI6) [Wang 2013]
Reaction and mechanism in Cucumis sativus: protochlorophyllide a + NADP+ = 3,8-divinyl protochlorophyllide a + NADPH + H+ ([4-vinyl]chlorophyllide a reductase and [4-vinyl]protochlorophyllide a reductase are 2 different enzymes in Cucumis sativus) [Parham 1992]
Natural substrates and products in Cucumis sativus: 2,4-divinyl chlorophyllide a + NADPH + H+ <=> 2-vinyl-4-ethyl chlorophyllide a + NADP+ (product: i.e. monovinyl chlorophyllide a) [Parham 1992, Parham 1995]; 2,4-divinyl chlorophyllide a + NADPH + H+ <=> 2-vinyl-4-ethyl chlorophyllide a + NADP+ (key enzyme of the chlorophyll biosynthetic pathway; product: i.e. monovinyl chlorophyllide a) [Kolossov 2001]; 3,8-divinyl chlorophyllide a + NADPH + H+ -> 3-vinyl-chlorophyllide a + NADP+ [Wang 2013]; 3,8-divinyl protochlorophyllide a + NADPH + H+ -> 3-vinyl-protochlorophyllide a + NADP+ [Wang 2013]
Substrates and products in Cucumis sativus: 2,4-divinyl chlorophyllide a + NADPH + H+ -> 2-vinyl-4-ethyl chlorophyllide a + NADP+ (product: i.e. monovinyl chlorophyllide a) [Tripathy 1988]; 2,4-divinyl chlorophyllide a + NADPH + H+ <=> 2-vinyl-4-ethyl chlorophyllide a + NADP+ (strictly dependent on divinyl chlorophyllide a and NADPH, no activity with divinyl protochlorophyllide a, NADH and GSH; product: i.e. monovinyl chlorophyllide a) [Parham 1992, Parham 1995]; 2,4-divinyl chlorophyllide a + NADPH + H+ <=> 2-vinyl-4-ethyl chlorophyllide a + NADP+ (product: i.e. monovinyl chlorophyllide a) [Kolossov 2001]; substrate specificity, overview. The enzyme is also active with divinyl magnesium-protoporphyrin IX monomethyl ester and divinyl magnesium protoporphyrin IX. CsDVR is able to efficiently convert 3,8-divinyl chlorophyllide a to 3-vinyl chlorophyllide a with higher reaction velocities. In addition, the CsDVR enzyme is also able to convert 3,8-divinyl protochlorophyllide a and divinyl magnesium-protoporphyrin IX monomethyl ester into monovinyl protochlorophyllide a and monovinyl magnesium-protoporphyrin IX monomethyl ester, respectively. Although the reaction velocity is extremely slow [Wang 2013]
Cofactors in Cucumis sativus: NADPH [Wang 2013]
Specific activity in Cucumis sativus: assay development [Parham 1995]
Function in Cucumis sativus: evolution (single DVR with broad substrate specificity is responsible for reducing the 8-vinyl groups of various chlorophyll intermediates in higher plants, but DVR proteins from different species have diverse and differing substrate preferences, although they are homologous) [Wang 2013]; physiological function (divinyl reductase (DVR) converts 8-vinyl groups on various chlorophyll intermediates to ethyl groups, which is indispensable for chlorophyll biosynthesis) [Wang 2013]
Localisation in Cucumis sativus: chloroplast [Parham 1992, Parham 1995, Kolossov 2001]; etioplast [Parham 1992, Parham 1995, Kolossov 2001, Wang 2013]; membrane [Parham 1992, Parham 1995, Kolossov 2001]; chloroplast (the enzyme contains an apparent chloroplast-targeting sequence of 71 amino acids at their N-terminus) [Wang 2013]
Source tissue in Cucumis sativus: cotyledon (etiolated) [Parham 1992, Parham 1995, Wang 2013]; leaf (etiolated) [Parham 1995, Kolossov 2001]; seedling [Wang 2013]
Subunits in Cucumis sativus: x * 46000, about, sequence calculation [Wang 2013]
pH optimum in Cucumis sativus: 6.3 [Parham 1995, Kolossov 2001]; 6.5-7 (dependent on the substrate) [Wang 2013]
pH range in Cucumis sativus: 5.5-8.5 (about half-maximal activity at pH 5.5 and pH 8.5, no activity below pH 5.2 and above pH 11.0) [Parham 1995]
Temperature optimum in Cucumis sativus: 30 °C [Parham 1995]; 20-25 °C (dependent on the substrate) [Wang 2013]
Temperature range in Cucumis sativus: 10-50 °C (about half-maximal activity at 10°C and 50°C) [Parham 1995]
Thermal stability in Cucumis sativus: 60 °C (complete inactivation after 2 min) [Parham 1995]
Cloning in Cucumis sativus: gene DVR, a single-copy gene, DNA and amino acid sequence determination and analysis, sequence comparisons [Wang 2013]
Purification in Cucumis sativus: partial [Parham 1992]
Names used in Cucumis sativus: divinyl chlorophyll(ide) a reductase [Kolossov 2006]; CsDVR [Wang 2013]; divinyl reductase [Wang 2013]; DVR [Wang 2013]
Organism in Cucumis sativus: in situ screening for divinyl chlorophyll(ide) a reductase mutants by spectrofluorometry [Kolossov 2006]

Protein in Cereibacter sphaeroides: rifampicin-resistant mutant strain J001 derived from wild-type strain 2.4.1, gene bchXYZ [Harada 2014a]; RSP_3070 (Q3IXP7) [Canniffe 2014, Tikh 2014]; studied in [Tsukatani 2015]
Natural substrates and products in Cereibacter sphaeroides: chlorophyllide a + NADP+ -> divinyl chlorophyllide a + NADPH + H+ [Harada 2014a]; 8-vinyl protochlorophyllide a + NADPH + H+ -> protochlorophyllide a + NADP+ (is reduced only under conditions in which this pigment accumulates as a result of perturbed formation of chlorophyllide) [Canniffe 2014]; C8-vinyl chlorophyllide a + NADPH + H+ -> chlorophyllide a + NADP+ (8V Chlide is the preferred substrate for BciA, with high substrate specificity) [Canniffe 2014]; 3,8-divinyl chlorophyllide a + reduced ferredoxin [iron-sulfur] cluster + H+ -> chlorophyllide a + oxidized ferredoxin [iron-sulfur] cluster [Tikh 2014]; 3,8-divinyl protochlorophyllide a + reduced ferredoxin [iron-sulfur] cluster + H+ -> protochlorophyllide a + oxidized ferredoxin [iron-sulfur] cluster [Tikh 2014]
Substrates and products in Cereibacter sphaeroides: C8-vinyl chlorophyllide a + NADPH + H+ -> chlorophyllide a + NADP+ (preferred substrate with high substrate specificity) [Canniffe 2014]; the native 8-vinyl reductase is substrate promiscuous, capable of reducing the C8-vinyl group of Mg protoporphyrin IX, Mg protoporphyrin IX methylester, and divinyl protochlorophyllide. The enzyme activity is dependent upon the presence of chelated Mg2+ in the porphyrin ring, with no activity against non-Mg2+ chelated intermediates observed. Recombinant enzyme RSBciA is active, albeit not in vivo with the engineered pathway, but shows very slow activity [Tikh 2014]
Cofactors in Cereibacter sphaeroides: NADP+ [Harada 2014a]; NADPH [Canniffe 2014]; NADPH (NADPH-dependent, the enzyme sequence contains the conserved GxxGxxG motif, required for NAD(P)H binding) [Tikh 2014]
Function in Cereibacter sphaeroides: malfunction (single mutants with deleted BciA or COR show production of the C8 ethyl group pigments, whereas the double mutant accumulates 8-vinyl-chlorophyllide, indicating that there is no enzyme other than BciA and COR functioning as the third DVR in Rhodobacter sphaeroides, which has no bciB gene. COR genes derived from other groups of anoxygenic photosynthetic bacteria and introduced into the double mutant all complement the organism and produce normal bacteriochlorophyll a, pigment compositions of wild-type and mutant strains, overview) [Harada 2014a]; metabolism (in bacteriochlorophyll a biosynthesis, the reduction of the C8 vinyl group in 8-vinyl-chlorophyllide a is catalyzed to produce chlorophyllide a by an 8-vinyl reductase called divinyl reductase (DVR), which is into two types, BciA and BciB. Rhodobacter sphaeroides contains BciA but no BciB, and also another distinct divinyl reductase. Chlorophyllide a oxidoreductase, COR, performs two functions: reductions of the C8 vinyl group and the C7=C8 double bond. Chlorophyllide a is converted into 3-vinylbacteriochlorophyllide a and then into bacteriochlorophyll a, pathway overview) [Harada 2014a]; evolution (two unrelated classes of C8-vinyl reductase are known to exist, BciA and BciB) [Canniffe 2014]; metabolism (the majority of (B)Chls utilized for light-harvesting carry an ethyl group at the C8 position (8E) of the macrocycle. This group is produced by the reduction of a vinyl group (8V), catalysed by an 8V reductase, 8VR, resulting in the production of an 8E pigment. Although BciA demonstrates flexible specificity, biosynthetic heterogeneity does not occur in this organism when its preferred substrate is present, implying that, in this case, the biosynthetic pathway is linear) [Canniffe 2014]; physiological function (the enzyme is involved in the biosynthesis of bacteriochlorophyll (BChl) a in Rhodobacter sphaeroides) [Tsukatani 2015]
Expression in Cereibacter sphaeroides: generation of an enzyme BciA knockout mutant and recombinant expression of Synechocystis sp. PCC6803 gene bciB in the mutant, gene bciB is unable to restore the accumulation of pigments containing groups reduced at the C8 position [Canniffe 2014]
Variants in Cereibacter sphaeroides: construction of a bchXYZ deletion mutant, construction of a Rhodobacter palustris bciA mutant. The mutant lacking sole BciA can grow under anaerobic light conditions as well as aerobic dark conditions. On the other hand, the single bchXYZ mutant and the double bciA/bchXYZ mutant do not show phototrophic growth and grow under aerobic/semiaerobic conditions in the dark [Harada 2014a]; engineered pathway design for the heterologous production of bacteriochlorophyll in the non-photosynthetic host Escherichia coli expressing the enzyme involved originating from different organisms, overview. RSBciA is completely inactive in our recombinant system. RSBciA is completely inactive in our recombinant system. Subcloning in Escherichia coli strain JM109 [Tikh 2014]; a strain of Rhodobacter sphaeroides mutant lacking BchJ and BciA with incorporated bchYZ of bacteriochlorophyll b-producing Blastochloris viridis, encoding chlorophyllide a oxidoreductase (COR), shows accumulating of both BChla and BChlb and becomes an anoxygenic photosynthetic bacterium producing BChls a and b together. Loss of functions of both intrinsic COR and 8-vinyl reductase (BciA) in the host and expression of the BchYZ catalytic components of COR from Blastochloris viridis, not the complete set of COR (BchXYZ), is essential for production of bacteriochlorophylls a and b in the host strain [Tsukatani 2015]
pH optimum in Cereibacter sphaeroides: 8 (assay at) [Tikh 2014]
Temperature optimum in Cereibacter sphaeroides: 37 °C (assay at) [Tikh 2014]
Cloning in Cereibacter sphaeroides: gene bchXYZa, cloning and DNA and amino acid sequence determination and analysis, the plasmid carrying genes bchXYZ is used for complementation fo bchXYZ-deficient mutant strains of Rhodobacter sphaeroides, Rhodobacter palustris, Chlorobium tepidum, and Rhodobacter castenholzii [Harada 2014a]; gene bciA [Canniffe 2014]; gene bciA, recombinant expression in Escherichia coli strain BL21(DE3), coexpression with the enzymes of the biosynthetic pathway, engineered pathway design for the heterologous production of bacteriochlorophyll in the non-photosynthetic host Escherichia coli, overview. RSBciA is active, albeit not in vivo with the engineered pathway. Subcloning in Escherichia coli strain JM109 [Tikh 2014]
Purification in Cereibacter sphaeroides: recombinant enzyme from Escherichia coli strain BL21(DE3) by nickel affinity chromatography [Tikh 2014]
Names used in Cereibacter sphaeroides: BciA [Harada 2014a, Canniffe 2014, Tikh 2014, Tsukatani 2015]; COR [Harada 2014a]; divinyl-chlorophyllide a reductase [Harada 2014a]; DVR [Harada 2014a]; 8V reductase [Canniffe 2014]; 8VR [Canniffe 2014]; C8-vinyl reductase [Canniffe 2014]; nucleoside-diphosphate-sugar epimerase (UniProt) [Canniffe 2014]; RSP_3070 [Canniffe 2014, Tikh 2014]; 8-vinyl reductase [Tikh 2014, Tsukatani 2015]; NADPH-dependent reductase BciA [Tikh 2014]; RSBciA [Tikh 2014]

Protein in Arabidopsis thaliana: ecotype Columbia [Nagata 2007]; DVR (Q1H537) [Ito 2014, Wang 2013]
Natural substrates and products in Arabidopsis thaliana: 3,8-divinyl chlorophyllide a + NADPH + H+ -> 3-monovinyl chlorophyllide a + NADP+ (major substrate) [Nagata 2007]; 3,8-divinyl chlorophyllide a + NADPH + H+ -> chlorophyllide a + NADP+ (low activity) [Ito 2014]; 3,8-divinyl chlorophyllide a + NADPH + H+ -> 3-vinyl-chlorophyllide a + NADP+ [Wang 2013]; 3,8-divinyl protochlorophyllide a + NADPH + H+ -> 3-vinyl-protochlorophyllide a + NADP+ [Wang 2013]
Substrates and products in Arabidopsis thaliana: no activity with 3,8-divinyl chlorophyllide b and 3,8-divinyl protochlorophyllide a [Nagata 2007]; 3,8-divinyl chlorophyll a + NADPH + H+ -> chlorophyll a + NADP+ (very low activity) [Ito 2014]; 3,8-divinyl chlorophyllide a + NADPH + H+ -> chlorophyllide a + NADP+ [Ito 2014]; substrate specificity, overview. 3,8-Divinylprotochlorophyllide is a poor substrate, N-DVR has a high specificity for 3,8-divinyl chlorophyllide a [Ito 2014]; substrate specificity, overview. The enzyme is also active with divinyl magnesium-protoporphyrin IX monomethyl ester and divinyl magnesium protoporphyrin IX. AtDVR is able to efficiently convert 3,8-divinyl chlorophyllide a to 3-vinyl chlorophyllide a with higher reaction velocities. In addition, the AtDVR enzyme is also able to convert 3,8-divinyl protochlorophyllide a and divinyl magnesium-protoporphyrin IX monomethyl ester into monovinyl protochlorophyllide a and monovinyl magnesium-protoporphyrin IX monomethyl ester, respectively. Although the reaction velocity is extremely slow [Wang 2013]
Cofactors in Arabidopsis thaliana: NADH is not an appropriate reductant [Nagata 2007]; NADPH [Nagata 2007, Wang 2013]; NADPH (dependent on) [Ito 2014]
Function in Arabidopsis thaliana: evolution (either F-DVR or N-DVR is found in most photosynthetic organisms, yet both F-DVR and N-DVR exist in the genome of diatoms that contain Chl a and Chl c1) [Ito 2014]; metabolism (the enzyme is involved the chlorophyll biosynthetic pathways of oxygenic photosynthetic organisms. At the later steps of chlorophyll biosynthesis, 3,8-divinyl-chlorophyllide (Chlide) a is converted to monovinyl (MV)-Chlide a by DVR) [Ito 2014]; evolution (single DVR with broad substrate specificity is responsible for reducing the 8-vinyl groups of various chlorophyll intermediates in higher plants, but DVR proteins from different species have diverse and differing substrate preferences, although they are homologous) [Wang 2013]; physiological function (divinyl reductase (DVR) converts 8-vinyl groups on various chlorophyll intermediates to ethyl groups, which is indispensable for chlorophyll biosynthesis) [Wang 2013]
Localisation in Arabidopsis thaliana: chloroplast [Wang 2013]
Source tissue in Arabidopsis thaliana: seedling [Wang 2013]
pH optimum in Arabidopsis thaliana: 7 [Nagata 2007]; 7.5 (assay at) [Ito 2014]; 6.5-7 (dependent on the substrate) [Wang 2013]
pH range in Arabidopsis thaliana: 6-8 [Nagata 2007]
Temperature optimum in Arabidopsis thaliana: 30 °C [Nagata 2007]; 25 °C (assay at) [Ito 2014]; 20-25 °C (dependent on the substrate) [Wang 2013]
Temperature range in Arabidopsis thaliana: 20-40 °C (more than 50% activity between 20 and 40°C, while no activity is found at 50°C) [Nagata 2007]
Cloning in Arabidopsis thaliana: expressed in Escherichia coli [Nagata 2007]; gene DVR, phylogenetic analysis [Ito 2014]; gene DVR, DNA and amino acid sequence determination and analysis, sequence comparisons [Wang 2013]
Names used in Arabidopsis thaliana: DVR [Nagata 2007, Ito 2014, Wang 2013]; [3,8-divinyl]-protochlorophyllide a 8-vinyl reductase [Nagata 2007]; [3,8-DV]-Chlide a 8-vinyl reductase [Nagata 2007]; 3,8-divinyl chlorophyllide reductase [Ito 2014]; AtN-DVR [Ito 2014]; N-DVR [Ito 2014]; NADPH-dependent DVR [Ito 2014]; AtDVR [Wang 2013]; divinyl reductase [Wang 2013]

Protein in Chlorobaculum tepidum: CT1063 (Q8KDI7) [Harada 2014b, Tikh 2014]; CT1063 (Q8KDI7) (Chlorobium tepidum) [Yamamoto 2020]
Natural substrates and products in Chlorobaculum tepidum: 3,8-divinyl bacteriochlorophyllide a + NADPH + H+ -> bacteriochlorophyllide a + NADP+ [Harada 2014b]; 3,8-divinyl chlorophyllide a + reduced ferredoxin [iron-sulfur] cluster + H+ -> chlorophyllide a + oxidized ferredoxin [iron-sulfur] cluster [Tikh 2014]; 3,8-divinyl chlorophyllide a + NADPH + H+ -> chlorophyllide a + NADP+ (preferred substrate) [Yamamoto 2020]; 3,8-divinyl protochlorophyllide a + NADPH + H+ -> protochlorophyllide a + NADP+ [Yamamoto 2020]
Substrates and products in Chlorobaculum tepidum: the 8-vinyl reductase is substrate promiscuous, capable of reducing the C8-vinyl group of Mg protoporphyrin IX, Mg protoporphyrin IX methylester, and divinyl protochlorophyllide. The enzyme activity is dependent upon the presence of chelated Mg2+ in the porphyrin ring, with no activity against non-Mg2+ chelated intermediates observed. CTBciA is capable of reducing the C8-vinyl group of several different intermediates in the BChl pathway [Tikh 2014]; 3,8-divinyl chlorophyllide a + NADPH + H+ -> chlorophyllide a + NADP+ [Yamamoto 2020]
Cofactors in Chlorobaculum tepidum: NADPH [Harada 2014b, Yamamoto 2020]; NADPH (NADPH-dependent, the enzyme sequence contains the conserved GxxGxxG motif, required for NAD(P)H binding) [Tikh 2014]
kcat in Chlorobaculum tepidum: 0.66 s-1 for 3,8-divinyl chlorophyllide a (recombinant BciA, pH and temperature not specified in the publication) [Yamamoto 2020]
Specific activity in Chlorobaculum tepidum: 1.1 µmol/min/mg (recombinant BciA, pH and temperature not specified in the publication) [Yamamoto 2020]
Function in Chlorobaculum tepidum: malfunction (the bciA deletion mutant of Chlorobaculum tepidum accumulates C8V pigments. The bciA mutant possesses mainly (31R)-8-vinyl-12-ethyl-(R[V,E])BChl c as in chlorosomal self-aggregates in addition to minor (31R)-8-vinyl-12-methyl-(R[V,M]) and (31S)-8-vinyl-12-ethyl-(S[V,E])BChls c) [Harada 2014b]; metabolism (green bacteria like Chlorobaculum tepidum are unique in that they are able to produce different types of Chls and Bchls, and encode in their genomes several homologs (BchS, T) of the large subunit (BchH) of the magnesium chelatase, which may play a role in regulating the types of (B)Chls produced) [Tikh 2014]; metabolism (bacteriochlorophyll a (BChl) is an essential pigment for anoxygenic photosynthesis. In late steps of the BChl biosynthesis, the C8 vinyl group and C7=C8 double bond of 8-vinyl chlorophyllide a (8 V-Chlide) are reduced by a C8 vinyl reductase (8VR), BciA or BciB (EC 1.3.7.13), and a nitrogenase-like enzyme, chlorophyllide a oxidoreductase (COR, EC 1.3.7.15), respectively, to produce 3-vinyl-bacteriochlorphyllide a) [Yamamoto 2020]; physiological function (bacteriochlorophyll a (BChl) is an essential pigment for anoxygenic photosynthesis. In late steps of the BChl biosynthesis, the C8 vinyl group and C7=C8 double bond of 8-vinyl chlorophyllide a (8 V-Chlide) are reduced by a C8 vinyl reductase (8VR), BciA or BciB (EC 1.3.7.13), and a nitrogenase-like enzyme, chlorophyllide a oxidoreductase (COR), respectively, to produce 3-vinyl-bacteriochlorphyllide a. BciB is a FAD-containing FeS protein that uses reduced ferredoxin as the reductant for the 8-vinyl reduction of 8 V-Chlide or 8 V-PChlide, while BciA utilizes NADPH. BciA is an NADPH-dependent 8VR with a preference for the 8-vinyl chlorophyllide a (8 V-Chlide) substrate compared with 8-vinyl PChlide (8 V-PChlide)) [Yamamoto 2020]
Variants in Chlorobaculum tepidum: construction of mutant tepdA lacking enzymes BciA and BchU, that catalyze reduction of the C8-vinyl group and methylation at the C20 position of bacteriochlorophyll (BChl) c, respectively, in the green sulfur bacterium Chlorobaculum tepidum, the mutant accumula C8-vinyl-bacteriochlorophyllide d derivative, determined by NMR to be (31R)-8-vinyl-12-ethyl-(R[V,E])BChl d. The bciA mutant possesses mainly (31R)-8-vinyl-12-ethyl-(R[V,E])BChl c as in chlorosomal self-aggregates in addition to minor (31R)-8-vinyl-12-methyl-(R[V,M]) and (31S)-8-vinyl-12-ethyl-(S[V,E])BChls c. Reconstitution of self-aggregates of C8V-BChl species in vitro. Comparison of chlorophyllide a derivatives in tepdA strains lacking bciA and/or bciU, overview [Harada 2014b]; engineered pathway design for the heterologous production of bacteriochlorophyll in the non-photosynthetic host Escherichia coli expressing the enzyme involved originating from different organisms, overview. CTBciA is capable of reducing the C8-vinyl group of several different intermediates in the BChl pathway. No mono-vinyl forms of any of the pathway intermediates upon coexpression of the 8-vinyl reductase with BchSID and BchM. PIX overproducing cells expressing BchSID and CTBciA alone produce two additional compounds, mono-vinyl PIX (mvPIX) and mono-vinyl MgPIX (mvMgPIX), indicating that CTBciA is capable of reducing the C8-vinyl group on both the Mg chelated and the non-Mg chelated porphyrin molecule [Tikh 2014]
pH optimum in Chlorobaculum tepidum: 8 (assay at) [Tikh 2014]
Temperature optimum in Chlorobaculum tepidum: 37 °C (assay at) [Tikh 2014]
Cloning in Chlorobaculum tepidum: gene bciA, recombinant expression in Escherichia coli, coexpression with the enzymes of the biosynthetic pathway, engineered pathway design for the heterologous production of bacteriochlorophyll in the non-photosynthetic host Escherichia coli, overview. CTBciA is capable of reducing the C8-vinyl group of several different intermediates in the BChl pathway. Subcloning in Escherichia coli strain JM109 [Tikh 2014]
Purification in Chlorobaculum tepidum: recombinant enzyme from Escherichia coli strain BL21(DE3) by nickel affinity chromatography [Tikh 2014]
Names used in Chlorobaculum tepidum: BciA [Harada 2014b, Tikh 2014, Yamamoto 2020]; C8V reductase [Harada 2014b]; 8-vinyl reductase [Tikh 2014]; CTBciA [Tikh 2014]; ct_1063 [Tikh 2014]; NADPH-dependent reductase BciA [Tikh 2014]; 8VR [Yamamoto 2020]; C8 vinyl reductase [Yamamoto 2020]; cvrA [Yamamoto 2020]; divinyl chlorophyllide a 8-vinyl-reductase, chloroplastic (UniProt) [Yamamoto 2020]

References:
[Tripathy 1988] Tripathy, B.C.; Rebeiz, C.A. Chloroplast biogenesis 60. Conversion of divinyl protochlorophyllide to monovinyl protochlorophyllide in green(ing) barley, a dark monovinyl/light divinyl plant species (1988), Plant Physiol., 87, 89-94.
[Parham 1992] Parham, R.; Rebeiz, C.A. Chloroplast biogenesis: [4-vinyl] chlorophyllide a reductase is a divinyl chlorophyllide a-specific, NADPH-dependent enzyme (1992), Biochemistry, 31, 8460-8464.
[Parham 1995] Parham, R.; Rebeiz, C.A. Chloroplast biogenesis 72: a [4-vinyl]chlorophyllide a reductase assay using divinyl chlorophyllide a as an exogenous substrate (1995), Anal. Biochem., 231, 164-169.
[Kolossov 2001] Kolossov, V.L.; Rebeiz, C.A. Chloroplast biogenesis 84: solubilization and partial purification of membrane-bound [4-vinyl]chlorophyllide a reductase from etiolated barley leaves (2001), Anal. Biochem., 295, 214-219.
[Kolossov 2006] Kolossov, V.L.; Bohnert, H.J.; Rebeiz, C.A. Chloroplast biogenesis 92: In situ screening for divinyl chlorophyll(ide) a reductase mutants by spectrofluorometry (2006), Anal. Biochem., 348, 192-197.
[Harada 2014a] Harada, J.; Mizoguchi, T.; Tsukatani, Y.; Yokono, M.; Tanaka, A.; Tamiaki, H. Chlorophyllide a oxidoreductase works as one of the divinyl reductases specifically involved in bacteriochlorophyll a biosynthesis (2014), J. Biol. Chem., 289, 12716-12726.
[Nagata 2007] Nagata, N.; Tanaka, R.; Tanaka, A. The major route for chlorophyll synthesis includes [3,8-divinyl]-chlorophyllide a reduction in Arabidopsis thaliana (2007), Plant Cell Physiol., 48, 1803-1808.
[Canniffe 2014] Canniffe, D.P.; Chidgey, J.W.; Hunter, C.N. Elucidation of the preferred routes of C8-vinyl reduction in chlorophyll and bacteriochlorophyll biosynthesis (2014), Biochem. J., 462, 433-440 .
[Harada 2014b] Harada, J.; Mizoguchi, T.; Nomura, K.; Tamiaki, H. Isolation and structural determination of C8-vinyl-bacteriochlorophyll d from the bciA and bchU double mutant of the green sulfur bacterium Chlorobaculum tepidum (2014), Photosynth. Res., 121, 13-23 .
[Ito 2014] Ito, H.; Tanaka, A. Evolution of a new chlorophyll metabolic pathway driven by the dynamic changes in enzyme promiscuous activity (2014), Plant Cell Physiol., 55, 593-603 .
[Wang 2013] Wang, P.; Wan, C.; Xu, Z.; Wang, P.; Wang, W.; Sun, C.; Ma, X.; Xiao, Y.; Zhu, J.; Gao, X.; Deng, X. One divinyl reductase reduces the 8-vinyl groups in various intermediates of chlorophyll biosynthesis in a given higher plant species, but the isozyme differs between species (2013), Plant Physiol., 161, 521-534 .
[Tikh 2014] Tikh, I.B.; Quin, M.B.; Schmidt-Dannert, C. A tale of two reductases extending the bacteriochlorophyll biosynthetic pathway in E. coli (2014), PLoS ONE, 9, e89734 .
[Tsukatani 2015] Tsukatani, Y.; Harada, J.; Nomata, J.; Yamamoto, H.; Fujita, Y.; Mizoguchi, T.; Tamiaki, H. Rhodobacter sphaeroides mutants overexpressing chlorophyllide a oxidoreductase of Blastochloris viridis elucidate functions of enzymes in late bacteriochlorophyll biosynthetic pathways (2015), Sci. Rep., 5, 9741 .
[Yamamoto 2020] Yamamoto, H.; Mizoguchi, T.; Tsukatani, Y.; Tamiaki, H.; Kurisu, G.; Fujita, Y. Chlorophyllide a oxidoreductase preferentially catalyzes 8-vinyl reduction over B-ring reduction of 8-vinyl chlorophyllide a in the late steps of bacteriochlorophyll biosynthesis (2020), ChemBioChem, 21, 1760-1766 .
[Azai 2018] Azai, C.; Kobayashi, M.; Mizoguchi, T.; Tamiaki, H.; Terauchi, K.; Tsukatani, Y. Rapid C8-vinyl reduction of divinyl-chlorophyllide a by BciA from Rhodobacter capsulatus (2018), J. Photochem. Photobiol. A, 353, 661-666 .